# MOV10L1
Organism: Homo sapiens
Identifier: Q9BXT6
Protein name: RNA helicase Mov10l1

Regulation collected from pathway and interaction resources:
NKX2-5 (Homeobox protein Nkx-2.5) induces transcription of MOV10L1 [ExTRI, NTNU.Curated; PMID 12754203, 15972800]
E2F4 (Transcription factor E2F4) regulates transcription of MOV10L1 [HTRIdb; PMID 17531812]

Intercellular roles and location: intracellular